MNXR199521: orsellinate-depside hydrolase

Reaction: 2 H(+) (MNXM1) + orsellinate (MNXM2411) + 3-methylorsellinate (MNXM747548) = 2-hydroxy-4-[(2-hydroxy-4-methoxy-6-methylphenyl)-oxomethoxy]-6-methylbenzoic acid (MNXM480268) + H2O (WATER)
Mass and charge balanced.
EC numbers: 3.1.1.40 (orsellinate-depside hydrolase)

The same reaction in each source database:
- MetaCyc RXN-22770: evernate + H2O => orsellinate + 3-methylorsellinate + H+
